1,6-anhydro- N -acetylmuramic acid recycling

Organism: Pseudomonas aeruginosa PAO1
Source: PAMDB

Reactions of these enzymes among the pathway's metabolites:
1. Glucosamine-1P + Acetyl-CoA => N-Acetyl-glucosamine 1-phosphate + Coenzyme A + Hydrogen ion; enzyme: Bifunctional protein glmU (glmU)

Proteins:
conserved hypothetical protein (PA0666); Beta-hexosaminidase (nagZ, PA3005); Bifunctional protein glmU (glmU, PA5552); Phosphoglucosamine mutase (glmM, PA4749)

Metabolites:
D-Lactic acid; Adenosine diphosphate; N-Acetyl-glucosamine 1-phosphate; Coenzyme A; N-Acetyl-D-glucosamine; Water; Uridine triphosphate; Uridine diphosphate-N-acetylglucosamine; Acetic acid; Hydrogen Ion; Adenosine triphosphate; N-Acetyl-D-Glucosamine 6-Phosphate; Glucosamine-1P; Acetyl-CoA